Pathway: protoheme biosynthesis
Organism: Staphylococcus aureus (strain Mu3 / ATCC 700698)

Class: Porphyrin-containing compound metabolism

Member: Coproheme decarboxylase, gene chdC (SAHV_0585), UniProt A7WZ30, EC 1.3.98.5
  Fe-coproporphyrin III + 2 H2O2 + 2 H(+) => heme b + 2 CO2 + 4 H2O [RHEA:56516]
  Fe-coproporphyrin III + H2O2 + H(+) => harderoheme III + CO2 + 2 H2O [RHEA:57940]
  harderoheme III + H2O2 + H(+) => heme b + CO2 + 2 H2O [RHEA:57944]
  Cofactors: Fe-coproporphyrin III
  Function: Involved in coproporphyrin-dependent heme b biosynthesis. Catalyzes the decarboxylation of Fe-coproporphyrin III (coproheme) to heme b (protoheme IX), the last step of the pathway. The reaction occurs in a stepwise manner with a three-propionate intermediate.
  Evidence for the pathway: by sequence model
